NDE2, NADH-ubiquinone reductase (H(+)-translocating) NDE2 (Saccharomyces cerevisiae S288c)
============================================================

Lipid-related gene in the LIPID MAPS Proteome Database (LMP006816). Gene ID 851474. UniProt Q07500.

Synonyms: NDH2
EC Number: 1.6.5.9